Organism: Mus musculus
Source: iPTMnet
Note: the organism is that of the substrates

Substrates (phosphorylation sites) (4):
- Cdkn1b (cyclin dependent kinase inhibitor 1B): S10 (SIGNOR); PMID 15546868
- Cdkn1a (cyclin dependent kinase inhibitor 1A): S148 (SIGNOR); PMID 15851482
- Hdac5 (histone deacetylase 5): S270 (SIGNOR); PMID 15546868
- Ccnd1 (cyclin D1): T288 (SIGNOR); PMID 15546868

Enzyme: Dyrk1b
